A compound

[Reactions]
* UDP-N-acetyl-alpha-D-glucosamine + this compound <=> UDP + N-Acetyl-beta-D-glucosaminyl-1,6-(N-acetyl-beta-D-glucosaminyl-1,2)-(N-acetyl-beta-D-glucosaminyl-1,4)-alpha-D-mannosyl-R (R04642, EC 2.4.1.201)

This compound is N-Acetyl-beta-D-glucosaminyl-1,6-(N-acetyl-beta-D-glucosaminyl-1,2)-alpha-D-mannosyl-R.
KEGG compound C04906
Also called: 2,6-Bis(N-acetyl-beta-D-glucosaminyl)-alpha-D-mannosyl-R
